A compound

Properties:
- Formula: C23H34O3
- Exact mass: 358.2508
- Mol weight: 358.51

Name of this compound: 16-Butyl-3-methoxy-estra-1,3,5(10)-triene-16beta,17beta-diol
KEGG compound C14931

Cross-references:
- PubChem: 17395929
- ChEBI: 79456
- NIKKAJI: J2.790.734B
